Ortholog: ecdysis triggering hormone
KEGG ortholog K28245
Symbol: ETH

Functional classification
KEGG Orthology (KO) > Brite Hierarchies > Protein families: signaling and cellular processes > Cytokines and neuropeptides
Cytokines and neuropeptides > Neuropeptides > Unclassified

Genes in model organisms
Drosophila melanogaster (fruit fly): ETH

Cross-references
GO: 0008255

References
Park Y et al. Identification of G protein-coupled receptors for Drosophila PRXamide peptides, CCAP, corazonin, and AKH supports a theory of ligand-receptor coevolution. Proc Natl Acad Sci U S A 99:11423-8 (2002) PMID:12177421
Park Y et al. Molecular cloning and biological activity of ecdysis-triggering hormones in Drosophila melanogaster. FEBS Lett 463:133-8 (1999) PMID:10601653
